# ramucirumab
Type: antibody
Organism: Homo sapiens
Identifier: DB05578

Targets:
ramucirumab (antibody) down-regulates the activity of KDR by binding. PMID 28395526